MNXR120940: reaction in the MetaNetX namespace

Reaction: diphosphate (MNXM11) + 12-ethyl-8-isobutylbacteriochlorophyll e (MNXM165525) = (2E,6E)-farnesyl diphosphate (MNXM1363833) + 12-ethyl-71-hydroxy-8-isobutylbacteriochlorophyllide c (MNXM163640)
Not balanced or not checked.
Compounds:
- diphosphate (MNXM11; chebi:33019), HO7P2, charge -3, SMILES [H]OP(=O)([O-])OP(=O)([O-])[O-]
- 12-ethyl-8-isobutylbacteriochlorophyll e (MNXM165525; metacycM:CPD-18872), C52H63MgN4O5, charge -1, SMILES CCC1=C2C(=O)[CH-]C3=C2N2C1=CC1=N4C(=CC5=C(C(C)O)C(C)=C6C(C)=C7[C@@H](C)[C@H](CCC(=O)OC/C=C(\C)CC/C=C(\C)CCC=C(C)C)C3=N7~[Mg]2~4N56)C(C=O)=C1CC(C)C
- (2E,6E)-farnesyl diphosphate (MNXM1363833; chebi:175763), C15H25O7P2, charge -3, SMILES CC(C)=CCC/C(C)=C/CC/C(C)=C/COP(=O)([O-])OP(=O)([O-])[O-]
- 12-ethyl-71-hydroxy-8-isobutylbacteriochlorophyllide c (MNXM163640; metacycM:CPD-18876), C37H40MgN4O5, charge -2, SMILES CCC1=C2C(=O)[CH-]C3=C2N2C1=CC1=N4C(=CC5=C(C(C)O)C(C)=C6C(C)=C7[C@@H](C)[C@H](CCC(=O)[O-])C3=N7~[Mg]2~4N56)C(CO)=C1CC(C)C
EC numbers: 2.5.1.bl

The same reaction in each source database:
- MetaCyc RXN-17468: 12-ethyl-8-isobutylbacteriochlorophyllide e + (2E,6E)-farnesyl diphosphate + H+ => 12-ethyl-8-isobutylbacteriochlorophyll e + diphosphate
